L-aspartate:NAD+ oxidoreductase (deaminating)
KEGG reaction R07164

Equation:
L-Aspartate + H2O + NAD+ <=> Oxaloacetate + Ammonia + NADH + H+

Compounds:
* H2O (C00001, H2O)
* NAD+ (C00003, C21H28N7O14P2)
* NADH (C00004, C21H29N7O14P2)
* Ammonia (C00014, NH3)
* Oxaloacetate (C00036, C4H4O5)
* L-Aspartate (C00049, C4H7NO4)
* H+ (C00080, H)

Substrate-product pairs:
* NAD+ / NADH (RC00001)
* Oxaloacetate / L-Aspartate (RC00006)
* Ammonia / L-Aspartate (RC02799)

Enzymes:
* aspartate dehydrogenase (EC 1.4.1.21)

Comment:
* two-step reaction (see R07410+R13023)

Cross-references:
* RHEA: 11791
